Xrn2 (MGI:MGI:894687)
Organism: Mus musculus
Type: Gene Ontology causal activity model

Annotated activities:
- Xrn2 has protein binding; input Setx [PMID 22767893]